MNXR170109: (2E,6E)-farnesyl-diphosphate diphosphate-lyase [cyclizing, (+)-corvol-ether-A-forming]

Reaction: diphosphate + (+)-corvol ether A = (2E,6E)-farnesyl diphosphate + H2O
Mass and charge balanced.
Compounds:
- diphosphate (MNXM11; chebi:33019), HO7P2, charge -3, SMILES [H]OP(=O)([O-])OP(=O)([O-])[O-]
- (+)-corvol ether A (MNXM745307; metacycM:CPD-20136), C15H26O, charge 0, SMILES CC(C)C12CC[C@H](C)[C@H]3CC[C@](C)(C[C@H]31)O2
- (2E,6E)-farnesyl diphosphate (MNXM1363833; chebi:175763), C15H25O7P2, charge -3, SMILES CC(C)=CCC/C(C)=C/CC/C(C)=C/COP(=O)([O-])OP(=O)([O-])[O-]
- H2O (WATER; mnx:WATER), H2O, charge 0, SMILES [H]O[H]
EC numbers: 4.2.3.171 ((+)-corvol ether A synthase)

The same reaction in each source database:
- KEGG R11836 ((2E,6E)-farnesyl-diphosphate diphosphate-lyase [cyclizing, (+)-corvol-ether-A-forming]): trans,trans-Farnesyl diphosphate + H2O <=> (+)-Corvol ether A + Diphosphate
- MetaCyc RXN-18825: (2E,6E)-farnesyl diphosphate + H2O => (+)-corvol ether A + diphosphate
- Rhea 53648: (2E,6E)-farnesyl diphosphate + H2O = (+)-corvol ether A + diphosphate
- ModelSEED rxn46221: H2O + Farnesyldiphosphate = PPi + H+ + (+)-corvol ether A
